mechanism of gene regulation by peroxisome proliferators via ppara
Signed pathway graph from BioCarta. Organism: Homo sapiens.

- Co-Repressors is released or formed from PPAR-alpha/Co-Repressors, PPAR ligands
- PPAR chaperone is released or formed from PPAR-alpha/PPAR chaperone, PPAR ligands
- GF/GF R is a complex of GF R, GF
- GF/GF R activates or gives rise to (+) PPAR kinases; PPAR phosphatases
- PPAR-alpha/PPAR ligands is a complex of PPAR phosphatases, PPAR kinases, PPAR-alpha/Co-Repressors, PPARA, PPAR-alpha/PPAR chaperone, PPAR ligands
- PPAR-alpha/PPAR ligands activates or gives rise to (+) PPAR-alpha/PPAR ligands
- PPAR-alpha/Nuclear receptors is a complex of Nuclear receptors, PPARA
- PPAR-alpha/Nuclear receptors activates transcription of (+) Non-PPRE-Regulated proteins
- PPAR-alpha/PPAR ligands/RXR is a complex of RXRA, PPAR-alpha/PPAR ligands
- PPAR-alpha/PPAR ligands/RXR/Co-Activators is a complex of Co-Activators, PPAR-alpha/PPAR ligands/RXR
- PPAR-alpha/PPAR ligands/RXR/Co-Activators activates transcription of (+) PPRE-Regulated proteins
- PPAR-alpha/Transcription factors is a complex of Transcription factors, PPARA
- PPAR-alpha/Transcription factors represses transcription of (-) PPRE-Regulated proteins; Non-PPRE-Regulated proteins

Genes (2): PPARA, RXRA